Pathway: AMP biosynthesis via salvage pathway
Organism: Mesomycoplasma hyopneumoniae (strain 232) (Mycoplasma hyopneumoniae)

Class: Purine metabolism

Sub-pathway: AMP from ADP
Step 1 of 1: Adenylate kinase, gene adk (mhp208), UniProt Q601J4, EC 2.7.4.3
  AMP + ATP = 2 ADP [RHEA:12973]
  Location: Cytoplasm
  Function: Catalyzes the reversible transfer of the terminal phosphate group between ATP and AMP. Plays an important role in cellular energy homeostasis and in adenine nucleotide metabolism.
  Evidence for the pathway: by sequence model

Sub-pathway: AMP from adenine
Step 1 of 1: Adenine phosphoribosyltransferase, gene apt (mhp266), UniProt Q601D6, EC 2.4.2.7
  AMP + diphosphate = 5-phospho-alpha-D-ribose 1-diphosphate + adenine [RHEA:16609]
  Location: Cytoplasm
  Function: Catalyzes a salvage reaction resulting in the formation of AMP, that is energically less costly than de novo synthesis.
  Evidence for the pathway: by sequence model
